ADP-L-glycero-beta-D-manno-heptose biosynthesis in Klebsiella pneumoniae subsp. pneumoniae (strain ATCC 700721 / MGH 78578)

Class: Nucleotide-sugar biosynthesis

Sub-pathway: ADP-L-glycero-beta-D-manno-heptose from D-glycero-beta-D-manno-heptose 7-phosphate
Step 1 of 4: Bifunctional protein HldE, gene hldE (KPN78578_33910), UniProt A6TE31, EC 2.7.1.167, 2.7.7.70
  D-glycero-beta-D-manno-heptose 7-phosphate + ATP = D-glycero-beta-D-manno-heptose 1,7-bisphosphate + ADP + H(+) [RHEA:27473]
  D-glycero-beta-D-manno-heptose 1-phosphate + ATP + H(+) = ADP-D-glycero-beta-D-manno-heptose + diphosphate [RHEA:27465]
  Evidence for the pathway: by sequence model
Step 3 of 4: Bifunctional protein HldE, gene hldE (KPN78578_33910), UniProt A6TE31, EC 2.7.1.167, 2.7.7.70
  D-glycero-beta-D-manno-heptose 7-phosphate + ATP = D-glycero-beta-D-manno-heptose 1,7-bisphosphate + ADP + H(+) [RHEA:27473]
  D-glycero-beta-D-manno-heptose 1-phosphate + ATP + H(+) = ADP-D-glycero-beta-D-manno-heptose + diphosphate [RHEA:27465]
  Evidence for the pathway: by sequence model
Step 4 of 4: ADP-L-glycero-D-manno-heptose-6-epimerase, gene hldD (KPN78578_39240), UniProt A6TFL4, EC 5.1.3.20
  ADP-D-glycero-beta-D-manno-heptose = ADP-L-glycero-beta-D-manno-heptose [RHEA:17577]
  Cofactors: NADP(+)
  Evidence for the pathway: by sequence model
